Reaction catalysed:
- hydroquinone + UDP-alpha-D-glucose = hydroquinone O-beta-D-glucopyranoside + UDP + H(+)
Rhea reactions: hydroquinone + UDP-alpha-D-glucose = hydroquinone O-beta-D-glucopyranoside + UDP + H(+) (RHEA:12560)

Swiss-Prot proteins (2 in 2 organisms):
- Arabidopsis thaliana (Mouse-ear cress): UGT72B1 (Q9M156)
- Rauvolfia serpentina (Serpentine wood) (Ophioxylon serpentinum): AS (Q9AR73)

This is EC 2.4.1.218, hydroquinone glucosyltransferase.
Other names: arbutin synthase; hydroquinone:O-glucosyltransferase
Class: Transferases (EC 2.-.-.-) > Glycosyltransferases (EC 2.4.-.-) > Hexosyltransferases (EC 2.4.1.-)
Comments:
- Hydroquinone is the most effective acceptor, but over 40 phenolic compounds are also glucosylated, but at lower rates.
